Regulon: Mll1683 regulon
Organism: Bradyrhizobium japonicum USDA 110
Source: RegPrecise 3
Regulator type: Transcription factor
Size: 9 genes in 3 operons
Method: comparative genomics reconstruction; positions are relative to the first gene's start codon
Biological process: Sugar utilization
Regulator family: LacI
Regulator locus tag: bll3916
Regulog: Mll1683 - Rhizobiales

Regulated operons:
Operon mll1683
  Site: TGCTGGTAGCGCTGTCAACG at -37 (score 4.8)
  mll1683 (bll3916): Transcriptional regulator, LacI family
Operon COG0129-COG4221-COG1028
  Site: AAATGGTAGCGTTACCAAGT at -153 (score 5.6)
  COG0129 (bll3915): L-arabonate dehydratase
  COG4221 (bll3914): 2-keto-3-deoxy-L-fuconate dehydrogenase
  COG1028 (bll3913): 2-keto-3-deoxy-L-fuconate dehydrogenase
Operon blr3917-blr3918-blr3919-blr3920-blr3921
  Site: CGTTGACAGCGCTACCAGCA at -162 (score 4.8)
  blr3917: probable sugar ABC transporter, ATP-binding protein
  blr3918: ABC transporter substrate-binding protein
  blr3919: probable sugar ABC transporter, permease protein
  blr3920: putative sugar uptake ABC transporter permease protein
  blr3921: NAD-dependent epimerase/dehydratase
